Pathway figure: Therapeutic Effect of Melatonin in Premature Ovarian Insufficiency: Hippo Pathway Is Involved
Paper: Therapeutic Effect of Melatonin in Premature Ovarian Insufficiency: Hippo Pathway Is Involved. Ming Kang Qi, et al. Oxid Med Cell Longev. 2022;2022:3425877. PMC9398856, F5
Candidate Homo sapiens genes, from OCR of the figure and alias matching: IRS4, IGF1, IRS1, IRS2, MTOR, TBX5

Caption: Interaction between melatonin, YAP/TAZ, and metabolic pathways. Abbreviations: IR: insulin receptor; IRS1/2/4: insulin receptor scaffold 1/2/4 [].
